MNXR174209: holo-ACP synthase (ambiguous)

Reaction: an apo [citrate-lyase acyl-carrier protein] + H(+) + 2'-(5''-triphospho-alpha-D-ribosyl)-3'-dephospho-CoA = diphosphate + HOLO-CITRATE-LYASE
Mass and charge balanced.
Compounds:
- an apo [citrate-lyase acyl-carrier protein] (MNXM10726; metacycM:APO-CITRATE-LYASE), C3H5NO2*2, charge 0, SMILES [*]N[C@@H](CO)C([*])=O
- H(+) (MNXM1; mnx:PROTON), H, charge 1, SMILES [H+]
- 2'-(5''-triphospho-alpha-D-ribosyl)-3'-dephospho-CoA (MNXM733374; chebi:61378), C26H40N7O26P5S, charge -6, SMILES CC(C)(COP(=O)([O-])OP(=O)([O-])OC[C@H]1O[C@@H](N2C=NC3=C2N=CN=C3N)[C@H](O[C@H]2O[C@H](COP(=O)([O-])OP(=O)([O-])OP(=O)([O-])[O-])[C@@H](O)[C@H]2O)[C@@H]1O)[C@@H](O)C(=O)NCCC(=O)NCCS
- diphosphate (MNXM11; chebi:33019), HO7P2, charge -3, SMILES [H]OP(=O)([O-])OP(=O)([O-])[O-]
- HOLO-CITRATE-LYASE (MNXM728737; seedM:cpd27220), C29H45N8O21P3S*2, charge -2, SMILES [*][NH2+][C@@H](COP(=O)([O-])OC[C@H]1O[C@H](O[C@@H]2[C@H](O)[C@@H](COP(=O)([O-])OP(=O)([O-])OCC(C)(C)[C@@H](O)C(=O)NCCC(=O)NCCS)O[C@H]2N2C=NC3=C(N)N=CN=C32)[C@H](O)[C@@H]1O)C([*])=O
EC numbers: 2.7.7.61 (citrate lyase holo-[acyl-carrier protein] synthase)

The same reaction in each source database:
- ModelSEED rxn17711 (holo-ACP synthase (ambiguous); 2'-(5''-phosphoribosyl)-3'-dephospho-CoA transferase; 2'-(5''-triphosphoribosyl)-3'-dephospho-CoA:apo-citrate lyase; 2'-(5''-triphosphoribosyl)-3'-dephospho-CoA:apo-citrate lyase 2'-(5''-triphosphoribosyl)-3'-dephospho-CoA transferase; 2'-(5''-triphosphoribosyl)-3'-dephospho-CoA:apo-citrate lyase adenylyltransferase; 2'-(5''-triphosphoribosyl)-3'-dephospho-CoA:apo-citrate-lyase adenylyltransferase; 2'-(5-triphosphoribosyl)-3'-dephospho-CoA:apo-citrate-lyase 2'-(5-phosphoribosyl)-3'-dephospho-CoA-transferase; 2.7.7.61-RXN.c; CitX; citrate lyase holo-[acyl-carrier protein] synthase; holo-citrate lyase synthase (incorrect)): 2'-(5''-triphosphoribosyl)-3'-dephospho-CoA + APO-CITRATE-LYASE = PPi + H+ + HOLO-CITRATE-LYASE
